Pathway figure: Model describing the synergistic regulation of anthrax toxin production by glucose (PTSglu) and CO2 (anaplerosis) metabolic pathways through modulation of AtxA transcriptional activity in B
Paper: Environmental Regulation of Toxin Production in Bacillus anthracis. Ankur Bothra, et al. bioRxiv. 2025 Oct 07;21(12). PMC12747272, F6

Caption: Model describing the synergistic regulation of anthrax toxin production by glucose (PTSglu) and CO2 (anaplerosis) metabolic pathways through modulation of AtxA transcriptional activity in B. anthracis
